# EPB42
Organism: Homo sapiens

Complexes listed under this subunit:
- SLC4A1 x2, EPB42 [PDB; PDB:7tw1, PDB:7tvz, PDB:7tw0]
- SLC4A1 x2, ANK1, EPB42 [PDB; PDB:7tw6, PDB:7tw3, PDB:7tw5]
- GYPA x2, SLC4A1 x3, ANK1, EPB42, RHCE, RHAG x2 [PDB; PDB:7v0k]
- GYPA x2, SLC4A1 x3, ANK1, EPB42, RHCE, AQP1 x4, RHAG x2 [PDB; PDB:8cte]
- GYPA x6, SLC4A1 x6, GYPB, ANK1, EPB42, RHCE, RHAG x2 [PDB; PDB:8cs9, PDB:8csl]
- Ankyrin complex: GYPA, SLC4A1, GYPB, SLC2A1, ANK1, EPB42, RHCE, RHAG, CD47, ICAM4 [SIGNOR]